TLR9 has been proposed to signal through two independent cascades, (A) the canonical inflammatory pathway and (B) the non-canonical stress tolerance pathway
Paying the toll for inflammation: Immunoreceptor-mediated vascular dysfunction in hypertension. Cameron G. McCarthy, et al. Hypertension. ;73(3):514-521. PMC6860913, Figure 3

TLR9 has been proposed to signal through two independent cascades, (A) the canonical inflammatory pathway and (B) the non-canonical stress tolerance pathway. Signaling is initiated by TLR9 recognition of unmethylated CpG dinucleotides. In the canonical inflammatory pathway, this recognitions occurs after TLR9 trafficking to endolysosomes. In the non-canonical stress tolerance pathway, this recognition occurs after retrograde transport of unmethylated CpG dinucleotides to the endoplasmic reticulum where unstimulated TLR9 resides.

Possible Homo sapiens genes, matched automatically to the figure's text: MYD88, TLR9, IRF7, TRAF6
